Causal activity model. Organism: Mus musculus.

1. receptor ligand activity, enabled by Fn1 [direct assay: PMID 36812915]
   occurs in: extracellular region [PMID 36812915]
   part of: response to muscle activity [PMID 36812915]
   directly positively regulates (+) step 3 (Itgb1 signaling receptor activity) [direct assay: PMID 36812915]; step 2 (Itga5 signaling receptor activity) [direct assay: PMID 36812915]
2. signaling receptor activity, enabled by Itga5 [direct assay: PMID 36812915]
   occurs in: plasma membrane (part of hepatocyte) [PMID 36812915]
   part of: response to muscle activity [PMID 36812915]
   indirectly positively regulates (+) step 5 (Ikbkb IkappaB kinase activity) [direct assay: PMID 36812915]; step 4 (Chuk IkappaB kinase activity) [direct assay: PMID 36812915]
3. signaling receptor activity, enabled by Itgb1 [direct assay: PMID 36812915]
   occurs in: plasma membrane (part of hepatocyte) [PMID 36812915]
   part of: response to muscle activity [PMID 36812915]
   indirectly positively regulates (+) step 5 (Ikbkb IkappaB kinase activity) [direct assay: PMID 36812915]; step 4 (Chuk IkappaB kinase activity) [direct assay: PMID 36812915]
4. IkappaB kinase activity, enabled by Chuk [direct assay: PMID 36812915]
   occurs in: cytoplasm (part of hepatocyte) [GO_REF:0000033]
   part of: integrin-mediated signaling pathway [PMID 36812915]
   directly positively regulates (+) step 6 (Mapk8 JUN kinase activity) [direct assay: PMID 36812915]
5. IkappaB kinase activity, enabled by Ikbkb [direct assay: PMID 36812915]
   occurs in: cytoplasm (part of hepatocyte) [GO_REF:0000033]
   part of: integrin-mediated signaling pathway [PMID 36812915]
   directly positively regulates (+) step 6 (Mapk8 JUN kinase activity) [direct assay: PMID 36812915]
6. JUN kinase activity, enabled by Mapk8 [direct assay: PMID 36812915]
   occurs in: cytoplasm (part of hepatocyte) [PMID 36812915]
   part of: integrin-mediated signaling pathway [PMID 36812915]
   directly negatively regulates (-) step 7 (Bcl2 molecular adaptor activity) [direct assay: PMID 36812915]
7. molecular adaptor activity, enabled by Bcl2 [direct assay: PMID 36812915]
   input: Becn1 [PMID 36812915]
   occurs in: cytoplasm (part of hepatocyte) [PMID 36812915]
   part of: negative regulation of autophagy [PMID 36812915]
   directly negatively regulates (-) step 8 (Becn1 protein-macromolecule adaptor activity) [direct assay: PMID 36812915]
8. protein-macromolecule adaptor activity, enabled by Becn1 [direct assay: PMID 25275521]
   occurs in: cytoplasm (part of hepatocyte) [PMID 22498477]
   part of: autophagy [PMID 25891078]

Gene products: Bcl2, Becn1, Chuk, Fn1, Ikbkb, Itga5, Itgb1, Mapk8

Model: Contracted-muscle secreted FN1 activates liver autophagy via hepatic Itga5:Itgb1 integrin receptor signaling. (Mouse)
Itgb1:Itga5 complex, how to annotate?